CYFIP2 gain-of-function mutation
KEGG variant 26999v1, Homo sapiens
Type: Gain of function
Gene: CYFIP2  cytoplasmic FMR1-interacting protein 2 isoform c

Variations:
mutations; OmimVar: 606323

Networks:
Cadherin signaling (nt06549)

Diseases:
Early infantile epileptic encephalopathy (H00606)

References:
Nakashima M et al. De novo hotspot variants in CYFIP2 cause early-onset epileptic encephalopathy. Ann Neurol 83:794-806 (2018) doi:10.1002/ana.25208
